cubebol synthase
EC 4.2.3.91
Class: Lyases > Carbon-oxygen lyases > Acting on phosphates
Systematic name: (2E,6E)-farnesyl-diphosphate diphosphate-lyase (cyclizing, cubebol-forming)
Also called: Cop4

## Reaction
* (2E,6E)-farnesyl diphosphate + H2O = cubebol + diphosphate

## Reactions in KEGG
* trans,trans-Farnesyl diphosphate + H2O <=> Cubebol + Diphosphate (R09891)

## Substrates
* (2E,6E)-farnesyl diphosphate; H2O

## Products
* cubebol; diphosphate

## Comment
* Requires Mg2+. The enzyme gives 28% cubebol, 29% (-)-germacrene D, 10% (+)-delta-cadinene and traces of several other sesquiterpenoids. See also EC 4.2.3.75 (-)-germacrene D synthase and EC 4.2.3.13 (+)-delta-cadinene synthase.

## Orthologs
* cubebol/beta-copaene/beta-cubebene/(+)-sativene synthase (COP4, K22058)

## History
* EC 4.2.3.91 created 2011

## References
* Lopez-Gallego F et al. Sesquiterpene synthases Cop4 and Cop6 from Coprinus cinereus: catalytic promiscuity and cyclization of farnesyl pyrophosphate geometric isomers. Chembiochem 11:1093-106 (2010) PMID:20419721
